MNXR144328: kanamycin kinase

Reaction: Ribostamycin 3'-phosphate (MNXM169008) + ADP (MNXM40333) = ATP (MNXM3) + ribostamycin (MNXM89227)
Not balanced or not checked.
Compounds:
- Ribostamycin 3'-phosphate (MNXM169008; sabiorkM:26137)
- ADP (MNXM40333; chebi:456216), C10H12N5O10P2, charge -3, SMILES NC1=NC=NC2=C1N=CN2[C@@H]1O[C@H](COP(=O)([O-])OP(=O)([O-])[O-])[C@@H](O)[C@H]1O
- ATP (MNXM3; chebi:30616), C10H12N5O13P3, charge -4, SMILES NC1=NC=NC2=C1N=CN2[C@@H]1O[C@H](COP(=O)([O-])OP(=O)([O-])OP(=O)([O-])[O-])[C@@H](O)[C@H]1O
- ribostamycin (MNXM89227; chebi:65028), C17H38N4O10, charge 4, SMILES [NH3+]C[C@H]1O[C@H](O[C@H]2[C@H](O[C@@H]3O[C@H](CO)[C@@H](O)[C@H]3O)[C@@H](O)[C@H]([NH3+])C[C@@H]2[NH3+])[C@H]([NH3+])[C@@H](O)[C@@H]1O
EC numbers: 2.7.1.95 (kanamycin kinase)

The same reaction in each source database:
- SABIO-RK 10959: ATP + Ribostamycin sulfate = ADP + Ribostamycin 3'-phosphate
